MNXR142806: Dolichyl-phosphate-glucose-glycolipid alpha-glucosyltransferase (uterus)

Reaction: Alpha-D-Glucosyl-(alpha-D-mannosyl)8-beta-D-mannosyl-diacetylchitobiosyldiphosphodolichol, human uterine homolog + Dolichol phosphate, human uterine homolog = Dolichyl beta-D-glucosyl phosphate, human uterine homolog + (alpha-D-Mannosyl)8-beta-D-mannosyl-diacetylchitobiosyldiphosphodolichol, human uterine homolog
Not balanced or not checked.

The same reaction in each source database:
- BiGG DOLPGT1_Uer (Dolichyl-phosphate-glucose-glycolipid alpha-glucosyltransferase (uterus)): H+ + 0.1 Dolichol phosphate, human uterine homolog + 0.1 Alpha-D-Glucosyl-(alpha-D-mannosyl)8-beta-D-mannosyl-diacetylchitobiosyldiphosphodolichol, human uterine homolog = 0.1 Dolichyl beta-D-glucosyl phosphate, human uterine homolog + 0.1 (alpha-D-Mannosyl)8-beta-D-mannosyl-diacetylchitobiosyldiphosphodolichol, human uterine homolog
